EC 6.1.1.20: phenylalanine-tRNA ligase (BRENDA) (part 1 of 9)
Reaction: ATP + L-phenylalanine + tRNAPhe = AMP + diphosphate + L-phenylalanyl-tRNAPhe
Class: Ligases > Forming carbon-oxygen bonds > Ligases forming aminoacyl-tRNA and related compounds
Synonyms: Phenylalanyl-tRNA synthetase, Synthetase, phenylalanyl-transfer ribonucleate, Phenylalanyl-transfer ribonucleate synthetase, Phenylalanine-tRNA synthetase, Phenylalanyl-transfer RNA synthetase, Phenylalanyl-tRNA ligase, Phenylalanyl-transfer RNA ligase, Phenylalanine translase, FRS, L-Phenylalanyl-tRNA synthetase, Phenylalanyl transfer ribonucleic acid synthetase, More, CML33, HSPC173, Phenylalanine--tRNA ligase, PheRS, mtPheRS, Phe-RS, mitochondrial phenylalanyl-tRNA synthetase, mitPheRS, mitochondrial PheRS, phenylalanine tRNA synthetase, cytosolic phenylalanyl-tRNA synthetase, cytosolic PheRS, hcPheRS, cytoplasmic phenylalanyl-tRNA synthetase, ctPheRS, EcPheRS, FARS2, p-azido-phenylalanyl-tRNA synthetase, pAzFRS, PheRS-alpha
BRENDA pathways: alanine metabolism; phenylalanine metabolism
KEGG pathways: Aminoacyl-tRNA biosynthesis
MetaCyc pathways: tRNA charging

Protein:
- Haloarcula marismortui, Escherichia coli, Homo sapiens, Escherichia coli MRE 600, Thermus thermophilus, Thermus thermophilus HB8 / ATCC 27634 / DSM 579, Bos taurus, Saccharomyces cerevisiae, Escherichia coli K-10, Salmonella enterica subsp. enterica serovar Typhimurium, Glycine max, Gallus gallus, Ovis aries, Meleagris gallopavo, Neurospora crassa, Phaseolus vulgaris, Methanosarcina barkeri, Chlorobium limicola, Synechococcus elongatus PCC 7942 = FACHB-805, Moraxella catarrhalis, Moraxella catarrhalis 489, Staphylococcus aureus, Staphylococcus aureus 133, Streptococcus pneumoniae, Streptococcus pneumoniae G9A, Saccharolobus solfataricus, Methanobacterium thermoautotrophicus, Enterococcus faecalis, Haemophilus influenzae, Staphylococcus haemolyticus, Pyrococcus horikoshii, Bombyx mori, Sulfolobus acidocaldarius, Sulfolobus acidocaldarius DSM 639, Cricetulus griseus, Methanocaldococcus jannaschii, Pseudomonas aeruginosa, Pseudomonas aeruginosa PAO01 [Goldgur 1994, Airas 1996, Zakharova 1990, Bobkova 1990, Goldgur 1997, Vartanian 1990, Ankilova 1988, Mosyak 1995, Chernaya 1987, Fasiolo 1989, Mosyak 1993, Stepanov 1992, Khvorova 1992, Moor 1995, Bobkova 1991, Bobkova 1992, Reshetnikova 1992, Peterson 1994, Nazarenko 1992, Sampson 1992, Freist 1996, Hanke 1974, Schiller 1974, Hossain 1975, Pimmer 1979]
- further papers [Diatewa 1980, Swamy 1980, Mayaux 1981, Plateau 1981, Gabius 1982a, Brevet 1982, Gabius 1982b, Gabius 1982c, Gabius 1983a, Gabius 1983b, Goerlich 1984, Rauhut 1984a, Rauhut 1984b, Rauhut 1985a, Rauhut 1985c, Khodyreva 1985, Rauhut 1986a, Beyer 2004, Moor 2003, Vasil'eva 2000, Ivanov 2000, Stepanov 1998, Lombardo 2002, Das 1999, Datta 2002]
- further papers [Kekenes-Huskey 2003, Moor 2002, Vasil'eva 2004, Yu 2004a, Yu 2004b, Jarvest 2005, Pohlmann 2004, Roy 2004, Bentin 2004, Roy 2005, Kotik-Kogan 2005, Levin 2007, Moor 2006, Ling 2007, Targoff 2008, Evdokimov 2008, Oki 2008, Klipcan 2008, Vasileva 2009, Montgomery 2009, Reynolds 2010, Teramoto 2010, Banerjee 2011, Rauhut 1986b, Almalki 2014]
- further papers [Moor 2011, Kwon 2015, Popp 2015, Gan 2017, Hu 2015, Abibi 2014, Moghal 2016, Teramoto 2016]
- 2 activities; Cyanophora paradoxa [Rauhut 1985b]
- carrying the thermosensitive point mutation A294G in the active site; Escherichia coli, Escherichia coli NP37 [Roy 2006, Kodama 2006]
- class II enzyme; Thermus thermophilus [Fishman 2001, Reshetnikova 1999]
- clinical isolate; Haemophilus influenzae, Haemophilus influenzae Spain 7 [Beyer 2004]
- gene pheS; Burkholderia pseudomallei [Barrett 2008]
- i.e. Lactobacillus amylovorus, several strains, e.g. strains 16698T and AD5, from Finnish porcine isolates, housekeeping gene pheS encoding the alpha-subunit; Lactobacillus amylovorus [Jakava-Viljanen 2008]
- overproducing strain carrying a hybrid pBR322 plasmid containing the pheS-pheT locus; Escherichia coli [Ducruix 1983]
- p-fluorophenylalanine-resistant strain with Ala294Ser mutation; Escherichia coli [Kast 1991]
- purified enzyme, strain CP78 and mutant relA- strain CP79; Escherichia coli [Beyer 2004]
- strain WCUH29 and Oxford strain, genes pheS and pheT; Staphylococcus aureus [Savopoulos 2001]
- wild-type strain 168, overproduced in Escherichia coli JM109; Bacillus subtilis [Roth 1993, Konrad 1977]
- FARS2 (O95363); Homo sapiens [Finarov 2009, Yadavalli 2009, Moor 2011, Kartvelishvili 2016, Kartvelishvili 2017]
- FARS2 (O95363) (mitochondrial isozyme, class II enzyme); Homo sapiens [Bullard 1999]
- FARSB (Q9NSD9), FARSA (Q9Y285) (FARSB (Q9NSD9): beta chain; FARSA (Q9Y285): alpha chain); Homo sapiens [Finarov 2010]
- FARSB (Q9NSD9), FARSA (Q9Y285) (FARSB (Q9NSD9): class II enzyme; FARSA (Q9Y285): class II enzyme); Homo sapiens [Rodova 1999]
- pheS (P08312); Escherichia coli [Mermershtain 2011]
- pheS (Q5SGX2), pheT (Q5SGX1); Thermus thermophilus [Lechler 1998]
- pheS (Q76KA8) (KOD1, class II enzyme); Thermococcus kodakarensis [Shiraki 2003]
- pheS (Q8RPZ8) (mutant strain UA22 carrying both wild-type and mutant alleles of gene pheS due to polyploidy); Azotobacter vinelandii [Page 2003]
- pheS (Q9Y9I6), pheT (Q9Y9I3) (Q9Y9I6: alpha-subunit, Q9Y9I3: beta-subunit); Aeropyrum pernix, Aeropyrum pernix DSM 11879 [Tsuchiya 2007]
- pheT (O73984); Pyrococcus horikoshii [Sasaki 2006]

References:
[Goldgur 1994] Goldgur, Y.; Safro, M. Aminoacyl-tRNA synthetases from Haloarcula marismortui: an evidence for a multienzyme complex in a procaryotic system (1994), Biochem. Mol. Biol. Int., 32, 1075-1083.
[Airas 1996] Airas, R.K. Differences in the magnesium dependences of the class I and class II aminoacyl-tRNA synthetases from Escherichia coli (1996), Eur. J. Biochem., 240, 223-231.
[Zakharova 1990] Zakharova, O.D.; Kotenko, I.; Lavrik, O.I. Phenylalanyl-tRNA-synthetase from human placenta: isolation and characteristics (1990), Biokhimiia, 55, 1025-1031.
[Bobkova 1990] Bobkova, E.V.; Volfson, A.D.; Ankilova, V.N.; Lavrik, O.I. Separation and comparative characteristics of subunits of phenylalanyl-tRNA synthetase from Escherichia coli MRE-600 and Thermus thermophilus HB8 (1990), Biokhimiia, 55, 525-533.
[Goldgur 1997] Goldgur, Y.; Mosyak, L.; Reshetnikova, L.; Ankilova, V.; Lavrik, O.; Khodyreva, S.; Safro, M. The crystal structure of phenylalanyl-tRNA synthetase from Thermus thermophilus complexed with tRNAPhe (1997), Structure, 5, 59-68.
[Vartanian 1990] Vartanian, O.A.; Mashanov-Golikov, A.V.; Vol'fson, A.D.; Zakharova, O.D.; Lavrik, O.I.; Filonenko, V.V.; Beresten, S.F. Express method of isolation of mammalian phenylalanine-tRNA synthetase and preparation of monoclonal antibodies against this enzyme (1990), Mol. Biol. (Mosk.), 24, 788-794.
[Ankilova 1988] Ankilova, V.N.; Reshetnikova, L.S.; Chernaya, M.M.; Lavrik, O.I. Phenylalanyl-tRNA synthetase from Thermus thermophilus HB8. Purification and properties of the crystallizing enzyme (1988), FEBS Lett., 227, 9-13.
[Mosyak 1995] Mosyak, L.; Reshetnikova, L.; Goldgur, Y.; Delarue, M.; Safro, M.G. Structure of phenylalanyl-tRNA synthetase from Thermus thermophilus (1995), Nat. Struct. Biol., 2, 537-547.
[Chernaya 1987] Chernaya, M.M.; Korolev, S.V.; Reshetnikova, L.S.; Safro, M.G. Preliminary crystallographic study of the phenylalanyl-tRNA synthetase from Thermus thermophilus HB8 (1987), J. Mol. Biol., 198, 555-556.
[Fasiolo 1989] Fasiolo, F.; Sanni, A.; Potier, S.; Ebel, J.P.; Boulanger, Y. Identification of the major tRNAPhe binding domain in the tetrameric structure of cytoplasmic phenylalanyl-tRNA synthetase from baker's yeast (1989), FEBS Lett., 242, 351-356.
[Mosyak 1993] Mosyak, L.; Safro, M. Phenylalanyl-tRNA synthetase from Thermus thermophilus has four antiparallel folds of which only two are catalytically functional (1993), Biochimie, 75, 1091-1098.
[Roth 1993] Roth, A.; Eriani, G.; Dirheimer, G.; Gangloff, J. Kinetic properties of pure overproduced Bacillus subtilis phenylalanyl-tRNA synthetase do not favour in vivo inhibition by ochratoxin A (1993), FEBS Lett., 326, 87-91.
[Stepanov 1992] Stepanov, V.G.; Moor, N.A.; Ankilova, V.N.; Lavrik, O.I. Phenylalanyl-tRNA synthetase from Thermus thermophilus can attach two molecules of phenylalanine to tRNAPhe (1992), FEBS Lett., 311, 192-194.
[Khvorova 1992] Khvorova, A.M.; Motorin, Y.A.; Wolfson, A.D. Crucial role of pyrophosphate in the aminoacylation of E. coli tRNAPhe by yeast phenylalanyl-tRNA synthetase (1992), FEBS Lett., 311, 139-142.
[Moor 1995] Moor, N.A.; Ankilova, V.N.; Lavrik, O.I. Recognition of tRNAPhe by phenylalanyl-tRNA synthetase of Thermus thermophilus (1995), Eur. J. Biochem., 234, 897-902.
[Bobkova 1991] Bobkova, E.V.; Mashanov-Golikov, A.V.; Wolfson, A.; Ankilova, V.N.; Lavrik, O.I. Comparative study of subunits of phenylalanyl-tRNA synthetase from Escherichia coli and Thermus thermophilus (1991), FEBS Lett., 290, 95-98.
[Bobkova 1992] Bobkova, E.V.; Stepanov, V.G.; Lavrik, O.I. A comparative study of the relationship between thermostability and function of phenylalanyl-tRNA synthetase from Escherichia coli and Thermus thermophilus (1992), FEBS Lett., 302, 54-56.
[Reshetnikova 1992] Reshetnikova, L.; Chernaya, M.; Ankilova, V.; Lavrik, O.; Delarue, M.; Thierry, J.C.; Moras, D.; Safro, M. Glycyl-tRNA synthetase: Three-dimensional structure of phenylalanyl-transfer RNA synthetase from Thermus thermophilus HB8 at 0.6-nm resolution (1992), Eur. J. Biochem., 208, 411-417.
[Kast 1991] Kast, P.; Hennecke, H. Amino acid substrate specificity of Escherichia coli phenylalanyl-tRNA synthetase altered by distinct mutations (1991), J. Mol. Biol., 222, 99-124.
[Peterson 1994] Peterson, E.T.; Pan, T.; Coleman, J.; Uhlenbeck, O.C. In vito selection of small RNAs that bind to Escherichia coli phenylalanyl-tRNA synthetase (1994), J. Mol. Biol., 242, 186-192.
[Nazarenko 1992] Nazarenko, I.A.; Peterson, E.T.; Zakharova, O.D.; Lavrik, O.I.; Uhlenbeck, O.C. Recognition nucleotides for human phenylalanyl-tRNA synthetase (1992), Nucleic Acids Res., 20, 475-478.
[Sampson 1992] Sampson, J.R.; Behlen, L.S.; DiRenzo, A.B.; Uhlenbeck, O.C. Recognition of yeast tRNAPhe by its cognate yeast phenylalanyl-tRNA synthetase: An analysis of specificity (1992), Biochemistry, 31, 4161-4167.
[Freist 1996] Freist, W.; Sternbach, H.; Cramer, F. Phenylalanyl-tRNA synthetase from yeast and its discrimination of 19 amino acids in aminoacylation of tRNAPhe-C-C-A and tRNAPhe-C-C-A(3'NH2) (1996), Eur. J. Biochem., 240, 526-531.
[Hanke 1974] Hanke, T.; Bartmann, P.; Hennecke, H.; Kosakowski, H.M.; Jaenicke, R.; Holler, E.; Böck, A. L-Phenylalanyl-tRNA synthetase of Escherichia coli K-10. A reinvestigation of molecular weight and subunit structure (1974), Eur. J. Biochem., 43, 601-607.
[Schiller 1974] Schiller, P.W.; Schechter, A.N. Phenylalanyl-tRNA synthetase (1974), Methods Enzymol., 34, 513-516.
[Hossain 1975] Hossain, A. Purification and properties of phenylalanyl-tRNA synthetase from baker's yeast (1975), Can. J. Biochem., 53, 1316-1322.
[Pimmer 1979] Pimmer, J.; Holler, E. Mechanism of phenylalanyl-tRNA synthetase of Escherichia coli K 10. Modulation of catalytic properties by magnesium (1979), Biochemistry, 18, 3714-3723.
[Diatewa 1980] Diatewa, M.; Stahl, A.J.C. Purification and subunit structure of mitochondrial phenylalanyl-tRNA synthetase from yeast (1980), Biochem. Biophys. Res. Commun., 94, 189-198.
[Swamy 1980] Swamy, G.S.; Pillay, D.T.N. Purification and some properties of phenylalanyl-tRNA synthetase from soybean (Glycine max L.) (1980), Plant Sci. Lett., 20, 99-107.
[Mayaux 1981] Mayaux, J.F.; Blanquet, S. Binding of zinc to Escherichia coli phenylalanyl transfer ribonucleic acid synthetase. Comparison with other aminoacyl transfer ribonucleic acid synthetases (1981), Biochemistry, 20, 4647-4654.
[Plateau 1981] Plateau, P.; Mayaux, J.F.; Blanquet, S. Zinc(II)-dependent synthesis of diadenosine 5',5'''-P1,P4-tetraphosphate by Escherichia coli and yeast phenylalanyl transfer ribonucleic acid synthetases (1981), Biochemistry, 20, 4654-4662.
[Gabius 1982a] Gabius, H.J.; Cramer, F. Purification and subunit structure of phenylalanyl-tRNA synthetase from hen liver mitochondria (1982), Biochem. Biophys. Res. Commun., 106, 325-330.
[Brevet 1982] Brevet, A.; Plateau, A.; Cirakoglu, B.; Pailliez, J.P.; Blanquet, S. Zinc-dependent synthesis of 5',5'-diadenosine tetraphosphate by sheep liver lysyl- and phenylalanyl-tRNA synthetases (1982), J. Biol. Chem., 257, 14613-14615.
[Gabius 1982b] Gabius, H.J.; Freist, W.; Cramer, F. Phenylalanyl-tRNA synthetases from hen liver cytoplasm and mitochondria, yeast cytoplasm and mitochondria, and from Escherichia coli: substrate specificity relationship with regard to ATP analogs (1982), Hoppe-Seyler's Z. Physiol. Chem., 363, 1241-1246.
[Gabius 1982c] Gabius, H.J.; Cramer, F. Phenylalanyl-tRNA synthetases from cytoplasm and mitochondria of yeast and hen liver: comparison of their structural and catalytic properties (1982), Hoppe-Seyler's Z. Physiol. Chem., 363, 1473-1481.
[Gabius 1983a] Gabius, H-J.; von der Haar, F.; Cramer, F. Evolutionary aspects of accuracy of phenylalanyl-tRNA synthetase. A comparative study with enzymes from Escherichia coli, Saccharomyces cerevisiae, Neurospora crassa, and turkey liver using phenylalanine (1983), Biochemistry, 22, 2331-2339.
[Gabius 1983b] Gabius, H.J.; Engelhardt, R.; Piel, N.; Sternbach, H.; Cramer, F. Phenylalanyl-tRNA synthetase from yeast cytoplasm and mitochondria. The presence of a carbohydrate moiety in the mitochondrial enzyme and immunological evidence for structural relationship (1983), Biochim. Biophys. Acta, 743, 451-454.
[Goerlich 1984] Goerlich, O.; Holler, E. Phenylalanyl-tRNA synthetase of Escherichia coli K10. Effects of zinc(II) on partial reactions of diadenosine 5',5'''-P1,P4-tetraphosphate synthesis. Conformation, and protein aggregation (1984), Biochemistry, 23, 182-190.
[Ducruix 1983] Ducruix, A.; Hounwanou, N.; Reinbolt, J.; Boulanger, Y.; Blanquet, S. Purification and reversible subunit dissociation of overproduced Escherichia coli phenylalanyl-tRNA synthetase (1983), Biochim. Biophys. Acta, 741, 244-250.
[Rauhut 1984a] Rauhut, R.; Gabius, H.J.; Cramer, F. Purification and properties of phenylalanyl-tRNA synthetase from a higher plant (Phaseolus vulgaris) (1984), Hoppe-Seyler's Z. Physiol. Chem., 365, 289-296.
[Rauhut 1984b] Rauhut, R.; Gabius, H.J.; Kuhn, W.; Cramer, F. Phenylalanyl-tRNA synthetase from the archaebacterium Methanosarcina barkeri (1984), J. Biol. Chem., 259, 6340-6345.
[Rauhut 1985a] Rauhut, R.; Gabius, H.J.; Engelhard, R.; Cramer, F. Archaebacterial phenylalanyl-tRNA synthetase. Accuracy of the phenylalanyl-tRNA synthetase from the archaebacterium Methanosarcina barkeri. Zn(II)-dependent synthesis of diadenosine 5',5'''-tetraphosphate, and immunological relationship of phenylalanyl-tRNA synthetases from different urkingdoms (1985), J. Biol. Chem., 260, 182-187.
[Rauhut 1985b] Rauhut, R.; Gabius, H.J.; Cramer, F. Striking differences of physical properties for two different phenylalanyl-tRNA synthetases in Cyanophora paradoxa (1985), FEMS Microbiol. Lett., 27, 175-177.
[Rauhut 1985c] Rauhut, R.; Gabius, H.J.; Cramer, F. Evolutionary aspects of accuracy of phenylalanyl-tRNA synthetase. Accuracy of the cytoplasmic and chloroplastic enzymes of a higher plant (Phaseulos vulgaris) (1985), Biochemistry, 24, 4052-4057.
[Khodyreva 1985] Khodyreva, S.N.; Moor, N.A.; Ankilova, V.N.; Lavrik, O.I. Phenylalanyl-tRNA synthetase from E. coli MRE-600: analysis of the active site distribution on the enzyme subunit by affinity labelling (1985), Biochim. Biophys. Acta, 830, 206-212.
[Rauhut 1986a] Rauhut, R.; Gabius, H.J.; Cramer, F. Phenylalanyl-tRNA synthetase from chloroplast of a higher plant (Phaseolus vulgaris). Purification and comparison of its structural, functional, and immunological properties with those of the enzymes from the corresponding cytoplasm, the cyanobacterium Anacystis nidulans, and the photosynthetic green sulfur bacterium Chlorobium limicola (1986), J. Biol. Chem., 261, 2799-2803.
[Konrad 1977] Konrad, I.; Röschenthaler, R. Inhibition of phenylalanine tRNA synthetase from Bacillus subtilis by ochratoxin A (1977), FEBS Lett., 83, 341-347.
[Fishman 2001] Fishman, R.; Ankilova, V.; Moor, N.; Safro, M. Structure at 2.6 A resolution of phenylalanyl-tRNA synthetase complexed with phenylalanyl-adenylate in the presence of manganese (2001), Acta Crystallogr. Sect. D, 57, 1534-1544.
[Beyer 2004] Beyer, D.; Kroll, H.P.; Endermann, R.; Schiffer, G.; Siegel, S.; Bauser, M.; Pohlmann, J.; Brands, M.; Ziegelbauer, K.; Haebich, D.; Eymann, C.; Brotz-Oesterhelt, H. New class of bacterial phenylalanyl-tRNA synthetase inhibitors with high potency and broad-spectrum activity (2004), Antimicrob. Agents Chemother., 48, 525-532.
[Rodova 1999] Rodova, M.; Ankilova, V.; Safro, M.G. Human phenylalanyl-tRNA synthetase: cloning, characterization of the deduced amino acid sequences in terms of the structural domains and coordinately regulated expression of the alpha and beta subunits in chronic myeloid leukemia cells (1999), Biochem. Biophys. Res. Commun., 255, 765-773.
[Moor 2003] Moor, N.; Lavrik, O.; Favre, A.; Safro, M. Prokaryotic and eukaryotic tetrameric phenylalanyl-tRNA synthetases display conservation of the binding mode of the tRNAPhe CCA end (2003), Biochemistry, 42, 10697-10708.
[Vasil'eva 2000] Vasil'eva, I.A.; Ankilova, V.N.; Lavrik, O.I.; Moor, N.A. Interaction of T. thermophilus phenylalanyl-tRNA synthetase with the 3'-terminal nucleotide of tRNAPhe (2000), Biochemistry, 65, 1157-1166.
[Ivanov 2000] Ivanov, K.A.; Moor, N.A.; Ankilova, V.N.; Lavrik, O.I. Phenylalanyl-tRNA synthetase interacts with DNA: studies on activity using deoxyribooligonucleotides (2000), Biochemistry (Moscow), 65, 436-441.
[Stepanov 1998] Stepanov, V.G.; Moor, N.A.; Ankilova, V.N.; Vasil'eva, I.A.; Sukhanova, M.V.; Lavrik, O.I. A peculiarity of the reaction of tRNA aminoacylation catalyzed by phenylalanyl-tRNA synthetase from the extreme thermophile Thermus thermophilus (1998), Biochim. Biophys. Acta, 1386, 1-15.
[Lombardo 2002] Lombardo, B.; Raimo, G.; Bocchini, V. Molecular and functional properties of an archaeal phenylalanyl-tRNA synthetase from the hyperthermophile Sulfolobus solfataricus (2002), Biochim. Biophys. Acta, 1596, 246-252.
[Das 1999] Das, R.; Vothknecht, U.C. Phenylalanyl-tRNA synthetase from the archaeon Methanobacterium thermoautotrophicum is an (alphabeta)2 heterotetrameric protein (1999), Biochimie, 81, 1037-1039.
[Page 2003] Page, W.J.; Mehrotra, M.; Vande Woestyne, M.; Tindale, A.E.; Kujat Choy, S.L.; Macyk, A.S.; Leskiw, B.K. Iron-regulated phenylalanyl-tRNA synthetase activity in Azotobacter vinelandii (2003), FEMS Microbiol. Lett., 218, 15-21.
[Datta 2002] Datta, D.; Wang, P.; Carrico, I.S.; Mayo, S.L.; Tirrell, D.A. A designed phenylalanyl-tRNA synthetase variant allows efficient in vivo incorporation of aryl ketone functionality into proteins (2002), J. Am. Chem. Soc., 124, 5652-5653.
[Shiraki 2003] Shiraki, K.; Tsuji, M.; Hashimoto, Y.; Fujimoto, K.; Fujiwara, S.; Takagi, M.; Imanaka, T. Genetic, enzymatic, and structural analyses of phenylalanyl-tRNA synthetase from Thermococcus kodakaraensis KOD1 (2003), J. Biochem., 134, 567-574.
[Lechler 1998] Lechler, A.; Kreutzer, R. The phenylalanyl-tRNA synthetase specifically binds DNA (1998), J. Mol. Biol., 278, 897-901.
[Reshetnikova 1999] Reshetnikova, L.; Moor, N.; Lavrik, O.; Vassylyev, D.G. Crystal structures of phenylalanyl-tRNA synthetase complexed with phenylalanine and a phenylalanyl-adenylate analogue (1999), J. Mol. Biol., 287, 555-568.
[Bullard 1999] Bullard, J.M.; Cai, Y.C.; Demeler, B.; Spremulli, L.L. Expression and characterization of a human mitochondrial phenylalanyl-tRNA synthetase (1999), J. Mol. Biol., 288, 567-577.
[Kekenes-Huskey 2003] Kekenes-Huskey, P.M.; Vaidehi, N.; Floriano, W.B.; Goddard, W.A. Fidelity of Phenylalanyl-tRNA Synthetase in Binding the Natural Amino Acids (2003), J. Phys. Chem. B, 107, 11549-11557.
[Savopoulos 2001] Savopoulos, J.W.; Hibbs, M.; Jones, E.J.; Mensah, L.; Richardson, C.; Fosberry, A.; Downes, R.; Fox, S.G.; Brown, J.R.; Jenkins, O. Identification, cloning, and expression of a functional phenylalanyl-tRNA synthetase (pheRS) from Staphylococcus aureus (2001), Protein Expr. Purif., 21, 470-484.
[Moor 2002] Moor, N.; Linshiz, G.; Safro, M. Cloning and expression of human phenylalanyl-tRNA synthetase in Escherichia coli: comparative study of purified recombinant enzymes (2002), Protein Expr. Purif., 24, 260-267.
[Vasil'eva 2004] Vasil'eva, I.A.; Favre, A.; Lavrik, O.I.; Moor, N.A. Effect of nucleotide replacement in tRNAPhe on positioning of the acceptor end in the complex with phenylalanine-tRNA synthetase (2004), Biochemistry, 69, 154-163.
[Yu 2004a] Yu, X.Y.; Finn, J.; Hill, J.M.; Wang, Z.G.; Keith, D.; Silverman, J.; Oliver, N. A series of spirocyclic analogues as potent inhibitors of bacterial phenylalanyl-tRNA synthetase (2004), Bioorg. Med. Chem. Lett., 14, 1339-1342.
[Yu 2004b] Yu, X.Y.; Finn, J.; Hill, J.M.; Wang, Z.G.; Keith, D.; Silverman, J.; OLiver, N. A series of heterocyclic inhibitors of phenylalanyl-tRNA synthetases with antibacterial activity (2004), Bioorg. Med. Chem. Lett., 14, 1343-1346.
[Jarvest 2005] Jarvest, R.L.; Erskine, S.G.; et.al. Discovery and optimisation of potent, selective, ethanolamine inhibitors of bacterial phenylalanyl tRNA synthetase (2005), Bioorg. Med. Chem. Lett., 15, 2305-2309.
[Pohlmann 2004] Pohlmann, J. Phenylalanyl-tRNA synthetase as a target for potential new antibacterial agents (2004), Drugs Future, 29, 243-251.
[Roy 2004] Roy, H.; Ling, J.; Irnov, M.; Ibba, M. Post-transfer editing in vitro and in vivo by the beta subunit of phenylalanyl-tRNA synthetase (2004), EMBO J., 23, 4639-4648.
[Bentin 2004] Bentin, T.; Hamzavi, R.; Salomonsson, J.; Roy, H.; Ibba, M.; Nielsen, P.E. Photoreactive bicyclic amino acids as substrates for mutant Escherichia coli coli phenylalanyl-tRNA synthetase (2004), J. Biol. Chem., 279, 19839-19845.
[Roy 2005] Roy, H.; Ling, J.; Alfonzo, J.; Ibba, M. Loss of editing activity during the evolution of mitochondrial phenylalanyl-tRNA synthetase (2005), J. Biol. Chem., 280, 38186-18192.
[Kotik-Kogan 2005] Kotik-Kogan, O.; Moor, N.; Tworowski, D.; Safro, M. Structural basis for discrimination of L-phenylalanine from L-tyrosine by phenylalanyl-tRNA synthetase (2005), Structure, 13, 1799-1807.
[Levin 2007] Levin, I.; Kessler, N.; Moor, N.; Klipcan, L.; Koc, E.; Templeton, P.; Spremulli, L.; Safro, M. Purification, crystallization and preliminary X-ray characterization of a human mitochondrial phenylalanyl-tRNA synthetase (2007), Acta Crystallogr. Sect. F, 63, 761-764.
[Moor 2006] Moor, N.; Kotik-Kogan, O.; Tworowski, D.; Sukhanova, M.; Safro, M. The crystal structure of the ternary complex of phenylalanyl-tRNA synthetase with tRNAPhe and a phenylalanyl-adenylate analogue reveals a conformational switch of the CCA end (2006), Biochemistry, 45, 10572-10583.
[Roy 2006] Roy, H.; Ibba, M. Phenylalanyl-tRNA synthetase contains a dispensable RNA-binding domain that contributes to the editing of noncognate aminoacyl-tRNA (2006), Biochemistry, 45, 9156-9162.
[Kodama 2006] Kodama, K.; Fukuzawa, S.; Sakamoto, K.; Nakayama, H.; Kigawa, T.; Yabuki, T.; Matsuda, N.; Shirouzu, M.; Takio, K.; Tachibana, K.; Yokoyama, S. A new protein engineering approach combining chemistry and biology, part I; site-specific incorporation of 4-iodo-L-phenylalanine in vitro by using misacylated suppressor tRNAPhe (2006), Chembiochem, 7, 1577-1581.
[Sasaki 2006] Sasaki, H.M.; Sekine, S.; Sengoku, T.; Fukunaga, R.; Hattori, M.; Utsunomiya, Y.; Kuroishi, C.; Kuramitsu, S.; Shirouzu, M.; Yokoyama, S. Structural and mutational studies of the amino acid-editing domain from archaeal/eukaryal phenylalanyl-tRNA synthetase (2006), Proc. Natl. Acad. Sci. USA, 103, 14744-14749.
[Ling 2007] Ling, J.; Yadavalli, S.S.; Ibba, M. Phenylalanyl-tRNA synthetase editing defects result in efficient mistranslation of phenylalanine codons as tyrosine (2007), RNA, 13, 1881-1886.
[Barrett 2008] Barrett, A.R.; Kang, Y.; Inamasu, K.S.; Son, M.S.; Vukovich, J.M.; Hoang, T.T. Genetic tools for allelic replacement in Burkholderia species (2008), Appl. Environ. Microbiol., 74, 4498-4508.
[Targoff 2008] Targoff, I.N. Autoantibodies and their significance in myositis (2008), Curr. Rheumatol. Rep., 10, 333-340.
[Jakava-Viljanen 2008] Jakava-Viljanen, M.; Murros, A.; Palva, A.; Bjoerkroth, K.J. Lactobacillus sobrius Konstantinov et al. 2006 is a later synonym of Lactobacillus amylovorus Nakamura 1981 (2008), Int. J. Syst. Evol. Microbiol., 58, 910-913.
[Evdokimov 2008] Evdokimov, A.G.; Mekel, M.; Hutchings, K.; Narasimhan, L.; Holler, T.; McGrath, T.; Beattie, B.; Fauman, E.; Yan, C.; Heaslet, H.; Walter, R.; Finzel, B.; Ohren, J.; McConnell, P.; Braden, T.; Sun, F.; Spessard, C.; Banotai, C.; Al-Kassim, L.; Ma, W.; Wengender, P.; Kole, D.; Garceau, N.; Toogood, P.; Liu, J. Rational protein engineering in action: The first crystal structure of a phenylalanine tRNA synthetase from Staphylococcus haemolyticus (2008), J. Struct. Biol., 162, 152-169.
[Oki 2008] Oki, K.; Sakamoto, K.; Kobayashi, T.; Sasaki, H.M.; Yokoyama, S. Transplantation of a tyrosine editing domain into a tyrosyl-tRNA synthetase variant enhances its specificity for a tyrosine analog (2008), Proc. Natl. Acad. Sci. USA, 105, 13298-13303.
[Klipcan 2008] Klipcan, L.; Levin, I.; Kessler, N.; Moor, N.; Finarov, I.; Safro, M. The tRNA-induced conformational activation of human mitochondrial phenylalanyl-tRNA synthetase (2008), Structure, 16, 1095-1104.
[Finarov 2009] Finarov, I.; Moor, N.; Kessler, N.; Safro, M. Crystallization and X-ray analysis of human cytoplasmic phenylalanyl-tRNA synthetase (2009), Acta Crystallogr. Sect. F, 65, 93-97.
[Vasileva 2009] Vasileva, I.A.; Semenova, E.A.; Moor, N.A. Interaction of human phenylalanyl-tRNA synthetase with specific tRNA according to thiophosphate footprinting (2009), Biochemistry (Moscow), 74, 175-185.
[Montgomery 2009] Montgomery, J.I.; Toogood, P.L.; Hutchings, K.M.; Liu, J.; Narasimhan, L.; Braden, T.; Dermyer, M.R.; Kulynych, A.D.; Smith, Y.D.; Warmus, J.S.; Taylor, C. Discovery and SAR of benzyl phenyl ethers as inhibitors of bacterial phenylalanyl-tRNA synthetase (2009), Bioorg. Med. Chem. Lett., 19, 665-669.
[Yadavalli 2009] Yadavalli, S.S.; Klipcan, L.; Zozulya, A.; Banerjee, R.; Svergun, D.; Safro, M.; Ibba, M. Large-scale movement of functional domains facilitates aminoacylation by human mitochondrial phenylalanyl-tRNA synthetase (2009), FEBS Lett., 583, 3204-3208.
[Reynolds 2010] Reynolds, N.M.; Ling, J.; Roy, H.; Banerjee, R.; Repasky, S.E.; Hamel, P.; Ibba, M. Cell-specific differences in the requirements for translation quality control (2010), Proc. Natl. Acad. Sci. USA, 107, 4063-4068.
[Finarov 2010] Finarov, I.; Moor, N.; Kessler, N.; Klipcan, L.; Safro, M.G. Structure of human cytosolic phenylalanyl-tRNA synthetase: evidence for kingdom-specific design of the active sites and tRNA binding patterns (2010), Structure, 18, 343-353.
[Teramoto 2010] Teramoto, H.; Kojima, K. Cloning of Bombyx mori phenylalanyl-tRNA synthetase and the generation of its mutant with relaxed amino acid specificity (2010), J. Insect Biotechnol. Sericol., 79, 53-65.
[Banerjee 2011] Banerjee, R.; Reynolds, N.M.; Yadavalli, S.S.; Rice, C.; Roy, H.; Banerjee, P.; Alexander, R.W.; Ibba, M. Mitochondrial aminoacyl-tRNA synthetase single-nucleotide polymorphisms that lead to defects in refolding but not aminoacylation (2011), J. Mol. Biol., 410, 280-293.
[Mermershtain 2011] Mermershtain, I.; Finarov, I.; Klipcan, L.; Kessler, N.; Rozenberg, H.; Safro, M.G. Idiosyncrasy and identity in the prokaryotic Phe-system: crystal structure of E. coli phenylalanyl-tRNA synthetase complexed with phenylalanine and AMP (2011), Protein Sci., 20, 160-167.
[Rauhut 1986b] Rauhut, R.; Gabius, H.-J.; Cramer, F. Aminoacylation in Sulfolobus acidocaldarius and in methanogenic and halophilic archaebacteria (1986), FEMS Microbiol. Lett., 33, 43-46.
[Almalki 2014] Almalki, A.; Alston, C.L.; Parker, A.; Simonic, I.; Mehta, S.G.; He, L.; Reza, M.; Oliveira, J.M.; Lightowlers, R.N.; McFarland, R.; Taylor, R.W.; Chrzanowska-Lightowlers, Z.M. Mutation of the human mitochondrial phenylalanine-tRNA synthetase causes infantile-onset epilepsy and cytochrome c oxidase deficiency (2014), Biochim. Biophys. Acta, 1842, 56-64.
[Moor 2011] Moor, N.; Klipcan, L.; Safro, M.G. Bacterial and eukaryotic phenylalanyl-tRNA synthetases catalyze misaminoacylation of tRNAPhe with 3,4-dihydroxy-L-phenylalanine (2011), Chem. Biol., 18, 1221-1229.
[Tsuchiya 2007] Tsuchiya, W.; Kimura, M.; Hasegawa, T. Determination of phenylalanine tRNA recognition sites by phenylalanyl-tRNA synthetase from hyperthermophilic archaeon, Aeropyrum pernix K1 (2007), Nucleic Acids Symp. Ser., 2007, 367-368.
[Kwon 2015] Kwon, I.; Lim, S.I. Tailoring the substrate specificity of yeast phenylalanyl-tRNA synthetase toward a phenylalanine analog using multiple-site-specific incorporation (2015), ACS Synth. Biol., 4, 634-643 .
[Popp 2015] Popp, O.; Larraillet, V.; Kettenberger, H.; Gorr, I.H.; Hilger, M.; Lipsmeier, F.; Zeck, A.; Beaucamp, N. Molecular polygamy The promiscuity of L-phenylalanyl-tRNA-synthetase triggers misincorporation of meta- and ortho-tyrosine in monoclonal antibodies expressed by Chinese hamster ovary cells (2015), Biotechnol. Bioeng., 112, 1187-1199 .
[Gan 2017] Gan, R.; Perez, J.G.; Carlson, E.D.; Ntai, I.; Isaacs, F.J.; Kelleher, N.L.; Jewett, M.C. Translation system engineering in Escherichia coli enhances non-canonical amino acid incorporation into proteins (2017), Biotechnol. Bioeng., 114, 1074-1086 .
[Hu 2015] Hu, Y.; Palmer, S.; Munoz, H.; Bullard, J. High throughput screen identifies natural product inhibitor of phenylalanyl-tRNA synthetase from Pseudomonas aeruginosa and Streptococcus pneumoniae (2015), Curr. Drug Discov. Technol., 11, 279-292 .
[Abibi 2014] Abibi, A.; Ferguson, A.D.; Fleming, P.R.; Gao, N.; Hajec, L.I.; Hu, J.; Laganas, V.A.; McKinney, D.C.; McLeod, S.M.; Prince, D.B.; Shapiro, A.B.; Buurman, E.T. The role of a novel auxiliary pocket in bacterial phenylalanyl-tRNA synthetase druggability (2014), J. Biol. Chem., 289, 21651-21662 .
[Moghal 2016] Moghal, A.; Hwang, L.; Faull, K.; Ibba, M. Multiple quality control pathways limit non-protein amino acid use by yeast cytoplasmic phenylalanyl-tRNA synthetase (2016), J. Biol. Chem., 291, 15796-15805 .
[Teramoto 2016] Teramoto, H.; Kojima, K. Inhibitory effects on silk fibroin production by the expression of phenylalanyl-tRNA synthetase mutants in posterior silk glands of Bombyx mori (2016), J. Insect Biotechnol. Sericol., 85, 31-37 .
[Kartvelishvili 2016] Kartvelishvili, E.; Peretz, M.; Tworowski, D.; Moor, N.; Safro, M. Chimeric human mitochondrial PheRS exhibits editing activity to discriminate nonprotein amino acids (2016), Protein Sci., 25, 618-626 .
[Kartvelishvili 2017] Kartvelishvili, E.; Tworowski, D.; Vernon, H.; Moor, N.; Wang, J.; Wong, L.J.; Chrzanowska-Lightowlers, Z.; Safro, M. Kinetic and structural changes in HsmtPheRS, induced by pathogenic mutations in human FARS2 (2017), Protein Sci., 26, 1505-1516 .